Organism: Homo sapiens

Regulation collected from pathway and interaction resources:
- hsa-miR-486 targets the mRNA of [this gene product] [miRTarBase; PMID 31758671]

Intercellular roles and location: intracellular

Target: ABCF2
Identifier: Q9UG63
Protein name: ATP-binding cassette sub-family F member 2